Reaction: L-selenomethionine + O2 + NADPH = L-Selenomethionine selenoxide + NADP(+) + H2O
Not balanced or not checked.
Compounds:
- L-selenomethionine (MNXM1676; chebi:62621), C5H11NO2Se, charge 0, SMILES C[Se]CC[C@H]([NH3+])C(=O)[O-]
- O2 (MNXM735438; chebi:15379), O2, charge 0, SMILES O=O
- NADPH (MNXM738702; chebi:57783), C21H26N7O17P3, charge -4, SMILES NC(=O)C1=CN([C@@H]2O[C@H](COP(=O)([O-])OP(=O)([O-])OC[C@H]3O[C@@H](N4C=NC5=C4N=CN=C5N)[C@H](OP(=O)([O-])[O-])[C@@H]3O)[C@@H](O)[C@H]2O)C=CC1
- L-Selenomethionine selenoxide (MNXM168184; sabiorkM:26090)
- NADP(+) (MNXM5; chebi:58349), C21H25N7O17P3, charge -3, SMILES NC(=O)C1=CC=C[N+]([C@@H]2O[C@H](COP(=O)([O-])OP(=O)([O-])OC[C@H]3O[C@@H](N4C=NC5=C4N=CN=C5N)[C@H](OP(=O)([O-])[O-])[C@@H]3O)[C@@H](O)[C@H]2O)=C1
- H2O (WATER; mnx:WATER), H2O, charge 0, SMILES [H]O[H]

The same reaction in each source database:
- SABIO-RK: H+ + NADPH + O2 + L-Selenomethionine = H2O + NADP+ + L-Selenomethionine selenoxide

Names: flavin-containing monooxygenase
EC numbers: 1.14.13.8 (flavin-containing monooxygenase)
Source identifiers: SABIO-RK 10933
MetaNetX MNXR130165
